Looking Beyond the Glioblastoma Mask: Is Genomics the Right Path?
Looking Beyond the Glioblastoma Mask: Is Genomics the Right Path?. Liliana Montella, et al. Front Oncol. 2022;12:926967. PMC9306486, F5

Schematic view of NTRK signaling. Ligands (NGF in squares, BDNF in triangles, and NF3 in circles) and their respective receptors (TRK1/2/3) are represented. The main neurotrophic tyrosine receptor kinase (NTRK) fusion products (TRK-BCL1 and TRK-EV6) are represented as ellipticals as they do not need any ligand to be active. All the receptors trigger the MAPK pathway, leading to the indicated consequences. Two drugs, entrectinib and larotrectinib, can inhibit the NTRK aberrant forms as shown.

Automatic matches of the figure's words to Homo sapiens gene names (unchecked): NTRK1, TRK-TTT3-5, NGF, TRK-CTT2-3, KRAS, HRAS, NRAS, ZHX2, ARAF, BRAF, RAF1, MAP2K7, MAP2K1, MAP2K2
